Caption: Signalling pathway mediated by activating and inhibitory Siglecs.
Paper: Sialic Acid-Siglec Axis in Human Immune Regulation, Involvement in Autoimmunity and Cancer and Potential Therapeutic Treatments. Elena Gianchecchi, et al. Int J Mol Sci. 2021 Jun;22(11):5774. PMC8198044, F1
Pathway figure: Sialic Acid-Siglec Axis in Human Immune Regulation, Involvement in Autoimmunity and Cancer and Potential Therapeutic Treatments
